Possible Homo sapiens genes, matched automatically to the figure's text: CD80, IL4, IL4R, CD40, CD70, CD28, CD40LG, CD27, CTLA4, CD4

Caption: T‐cell subsets identified by single‐cell techniques in B‐cell malignancies. T‐cell subsets described using single‐cell studies. The differentiation pathway described for CD8 T cells is depicted. Key cell–cell interactions established between T cells and tumor cells are indicated. Potential roles in the tumor microenvironment of B‐NHL are depicted: black arrows indicate a promotion or positive influence to tumor survival or proliferation, whereas inhibitory lines represent suppressive effects to tumor or CD8 T cells. Created in BioRender. Llaó‐Cid, L. (2025) Created in BioRender. https://BioRender.com/xql7vv4
Paper: Single‐cell insights into the role of T cells in B‐cell malignancies. Laura Llaó‐Cid, et al. FEBS Lett. 2025 Jun 26;599(20). PMC12558677, F1
Pathway figure: T‐cell subsets identified by single‐cell techniques in B‐cell malignancies
